Tnfsf15 (MGI:MGI:2180140)
Organism: Mus musculus
Type: Gene Ontology causal activity model

Annotated activities:
- Tnfsf15 acts causally upstream of or within cytokine production [PMID 11911831]
- Tnfsf15 acts causally upstream of or within positive regulation of canonical NF-kappaB signal transduction [PMID 11911831]
- Tnfsf15 acts causally upstream of or within obsolete positive regulation of cysteine-type endopeptidase activity [PMID 11911831]
Other statements:
- Tnfsf15 (located in plasma membrane) [PMID 11911831]